Compound: Rhipocephalin
KEGG compound C09714

Properties:
- Formula: C21H28O6
- Exact mass: 376.1886
- Mol weight: 376.44

Classification:
- Phytochemical compounds > Terpenoids > Sesquiterpenoids (C15) > Others

Cross-references:
- CAS: 71135-78-9
- PubChem: 11902
- ChEBI: 8827
- KNApSAcK: C00003177
- J-GLOBAL: J20.765I
